beta-alanine degradation I

Organism: Homo sapiens
Source: HumanCyc (Pathway Commons 12) BETA-ALA-DEGRADATION-I-PWY

Steps in order:

(1) 2-oxoglutarate + beta-alanine → L-glutamate + malonate semialdehyde
2-oxoglutarate + beta-alanine → glt + malonate semialdehyde
Compartment: cytosol
Enzyme or catalyst: GABA-T (ABAT) [mitochondrial matrix] (EC 2.6.1.19)
Leads to: step 2

(2) malonate semialdehyde + coenzyme A + NAD+ → acetyl-CoA + CO2 + NADH
malonate semialdehyde + coenzyme A + NAD+ → NADH + CO2 + acetyl-CoA
Compartment: cytosol
Enzyme or catalyst: MMSDH (ALDH6A1) [mitochondrion] (EC 1.2.1.-)

Participating genes (2): ABAT, ALDH6A1